An enzyme

Reaction:
- trans-cyclohexane-1,2-diol + NAD+ = 2-hydroxycyclohexan-1-one + NADH + H+

Reactions in KEGG:
- 2-Hydroxycyclohexan-1-one + NAD+ <=> Cyclohexane-1,2-dione + NADH + H+ (R03278)
- cis-1,2-Cyclohexanediol + NAD+ <=> 2-Hydroxycyclohexan-1-one + NADH (R06621)
- trans-1,2-Cyclohexanediol + NAD+ <=> 2-Hydroxycyclohexan-1-one + NADH + H+ (R03279)

Substrates:
- trans-cyclohexane-1,2-diol; NAD+

Products:
- 2-hydroxycyclohexan-1-one; NADH; H+

Pathways:
- Caprolactam degradation (map00930)
- Microbial metabolism in diverse environments (map01120)

Name of this enzyme: cyclohexane-1,2-diol dehydrogenase
EC 1.1.1.174
Class: Oxidoreductases > Acting on the CH-OH group of donors > With NAD+ or NADP+ as acceptor
Systematic name: trans-cyclohexane-1,2-diol:NAD+ 1-oxidoreductase

Comment:
- Also oxidizes, more slowly, the cis isomer and 2-hydroxycyclohexanone.

History:
- EC 1.1.1.174 created 1978

References:
- Davey JF and Trudgill PW. The metabolism of trans-cyclohexan-1,2-diol by an Acinetobacter species. Eur J Biochem 74:115-27 (1977) PMID:856571
